Target: BRDT
Organism: Homo sapiens
Identifier: Q58F21
Protein name: Bromodomain testis-specific protein

Regulation collected from pathway and interaction resources:
- H4C6 (Histone H4) activates BRDT [HPRD, SIGNOR; PMID 12861021, 27991587]
- FOXP3 (Forkhead box protein P3) regulates transcription of BRDT [HTRIdb; PMID 20554955]

Intercellular roles and location: intracellular, receptor